ModelSEED biochemistry: EC 1.5.8

17 reactions.

unnamed reaction (rxn48169): 3 H+ + Sarcosine + 2 ETF-Oxidized + THF-GLU-N <=> Glycine + 2 ETF-Reduced. EC 1.5.8.-; MetaCyc RXN66-577; not balanced as written (MI:C:-20/H:-22/N:-7/O:-5/R:-1|CI:-2)
dimethylamine:electron-transferring flavoprotein oxidoreductase (rxn06020): H2O + (CH3)2NH + Electron-transferring flavoprotein <=> Formaldehyde + Methanamine + Reduced electron-transferring flavoprotein. EC 1.5.8.1; KEGG R01588; not balanced as written (CPDFORMERROR)
DMADh (rxn17252): H2O + (CH3)2NH + ETF-Oxidized <=> Formaldehyde + Methanamine + ETF-Reduced. EC 1.5.8.1; MetaCyc 1.5.8.1-RXN; also called dimethylamine dehydrogenase; dimethylamine:electron-transferring flavoprotein oxidoreductase
dimethylamine:electron-transferring flavoprotein oxidoreductase (rxn33159): H2O + (CH3)2NH + Oxidized-Flavoproteins <=> Formaldehyde + 2 H+ + Methanamine + Reduced electron-transferring flavoprotein. EC 1.5.8.1; not balanced as written (CPDFORMERROR)
dimethylamine:electron-transferring flavoprotein oxidoreductase (rxn33176): H2O + (CH3)2NH + Oxidized-Flavoproteins <=> Formaldehyde + 2 H+ + Methanamine + Reduced electron-transferring flavoprotein. EC 1.5.8.1; not balanced as written (CPDFORMERROR); obsolete duplicate of rxn33159, rxn33184
dimethylamine:electron-transferring flavoprotein oxidoreductase (rxn33184): H2O + (CH3)2NH + Oxidized-Flavoproteins <=> Formaldehyde + 2 H+ + Methanamine + Reduced electron-transferring flavoprotein. EC 1.5.8.1; not balanced as written (CPDFORMERROR); obsolete duplicate of rxn33159, rxn33176
trimethylamine:electron-transferring flavoprotein oxidoreductase(demethylating) (rxn06177): H2O + (CH3)3N + Electron-transferring flavoprotein <=> Formaldehyde + (CH3)2NH + Reduced electron-transferring flavoprotein. EC 1.5.8.2; KEGG R02511; also called oxidoreductase(demethylating); not balanced as written (CPDFORMERROR)
trimethylamine dehydrogenase (rxn17253): H2O + (CH3)3N + ETF-Oxidized <=> Formaldehyde + (CH3)2NH + ETF-Reduced. EC 1.5.8.2; MetaCyc 1.5.8.2-RXN; also called TMADh; trimethylamine:electron-transferring flavoprotein oxidoreductase (demethylating)
trimethylamine:electron-transferring flavoprotein (rxn33163): H2O + (CH3)3N + Oxidized-Flavoproteins <=> Formaldehyde + 2 H+ + (CH3)2NH + Reduced electron-transferring flavoprotein. EC 1.5.8.2; not balanced as written (CPDFORMERROR)
trimethylamine:electron-transferring flavoprotein (rxn33168): H2O + (CH3)3N + Oxidized-Flavoproteins <=> Formaldehyde + 2 H+ + (CH3)2NH + Reduced electron-transferring flavoprotein. EC 1.5.8.2; not balanced as written (CPDFORMERROR); obsolete duplicate of rxn33163, rxn33169
trimethylamine:electron-transferring flavoprotein (rxn33169): H2O + (CH3)3N + Oxidized-Flavoproteins <=> Formaldehyde + 2 H+ + (CH3)2NH + Reduced electron-transferring flavoprotein. EC 1.5.8.2; not balanced as written (CPDFORMERROR); obsolete duplicate of rxn33163, rxn33168
sarcosine:electron-transfer flavoprotein oxidoreductase (demethylating) (rxn05870): H2O + Sarcosine + A <=> Glycine + Formaldehyde + AH2. EC 1.5.8.3, 1.5.99.1; KEGG R00611; also called Sarcosine:(acceptor) oxidoreductase (demethylating); not balanced as written (MI:H:-2/N:-1/R:-1)
sarcosine dehydrogenase (rxn27099): H2O + Sarcosine + ETF-Oxidized <=> Glycine + Formaldehyde + ETF-Reduced. EC 1.5.8.3; MetaCyc SARCOSINE-DEHYDROGENASE-RXN; also called monomethylglycine dehydrogenase; sarcosine N-demethylase; sarcosine:(acceptor) oxidoreductase (demethylating); sarcosine:acceptor oxidoreductase (demethylating)
sarcosine dehydrogenase (rxn27100): H2O + Sarcosine + ETF-Oxidized <=> Glycine + Formaldehyde + ETF-Reduced. EC 1.5.8.3; MetaCyc SARCOSINE-DEHYDROGENASE-RXN; also called monomethylglycine dehydrogenase; sarcosine N-demethylase; sarcosine:(acceptor) oxidoreductase (demethylating); sarcosine:acceptor oxidoreductase (demethylating); obsolete duplicate of rxn27099
N,N-dimethylglycine:electron-transfer flavoprotein oxidoreductase (demethylating) (rxn06017): H2O + Dimethylglycine + A <=> Formaldehyde + Sarcosine + AH2. EC 1.5.8.4; KEGG R01565; also called N,N-Dimethylglycine:(acceptor) oxidoreductase (demethylating); not balanced as written (MI:H:-2/N:-1/R:-1)
N,N-dimethylglycine:acceptor oxidoreductase (demethylating) (rxn19567): H2O + Dimethylglycine + ETF-Oxidized <=> Formaldehyde + Sarcosine + ETF-Reduced. EC 1.5.8.4; MetaCyc DIMETHYLGLYCINE-DEHYDROGENASE-RXN, RXN-22707; also called N,N-dimethylglycine oxidase; N,N-dimethylglycine:(acceptor) oxidoreductase (demethylating); dimethylglycine dehydrogenase
unnamed reaction (rxn45098): H+ + Dimethylglycine + ETF-Oxidized + THF-GLU-N <=> Sarcosine + ETF-Reduced. EC 1.5.8.4; MetaCyc DIMETHYLGLYCINE-DEHYDROGENASE-RXN; not balanced as written (MI:C:-20/H:-22/N:-7/O:-5/R:-1)